Deposition of Energy leads to Impairment, Learning and memory (part 2 of 2)
Britten et al., 2012 | In vivo. Wistar rats were irradiated with 125 kVp X-rays or 1 GeV/u 56Fe ions to study the effect of low dose exposure in the spatial learning ability of rats. Rats were tested 3 months after irradiation using the Barnes maze. | 13 Gy X-ray irradiated rats and rats exposed to all doses of 56Fe ions studied (0.2, 0.4 and 0.6 Gy) demonstrated a higher relative escape latency of 1.8-fold and ~2.5-fold, respectively, compared to the control group.
Britten et al., 2018 | In vivo. Wistar rats were exposed to heavy ions, 600 MeV/n 28Si. Attentional set shifting (ATSET) was used to assess various cognitive processes. | 28Si irradiation of rats significantly reduced their ability to complete simple discrimination. Rats exposed to 0.05 Gy, 0.15 Gy and 0.20 Gy had a lower percentage stage completion of simple discrimination compared to 0 Gy rats (60-70% completion compared to 90%). 0.15 Gy irradiated rats also had a lower completion rate of compound discrimination compared to 0 Gy rats.
Lonart et al., 2012 | In vivo. Male Wistar rats were irradiated with 56Fe ions. ATSET test was used to assess simple and compound discrimination, reversal learning and set-shifting, among others. | 8 of 11 unirradiated rats completed all the paradigms, while only 2 of 11 irradiated rats (0.20 Gy) completed all the paradigms. Irradiated rats required more trial attempts to complete the simple discrimination stage compared to unirradiated rats.
Forbes et al., 2014 | In vivo. Male FxBN rats were irradiated with X-rays at 40 Gy from 2 fractions of 5 Gy per week over 4 weeks (each fraction at 1.25 Gy/min). Learning and memory were assessed using NOR and NOL. | 40 Gy significantly reduced the DR of 3-month-old rats during NOR from 0.5 to 0.2. No changes in NOL were observed, and no changes at other ages were observed.
Parihar et al., 2015 | In vivo. Male Thy1-EGFP transgenic mice were irradiated with charged particles (16O and 48Ti) at 600 MeV/amu (0.5 to 1.0 Gy/min). NOR and OiP tests were done to assess learning and memory. | NOR: The control group DI was 39. The DI was 25 after 5 cGy 16O, 10 after 30 cGy 16O, 2 after 5 cGy 48Ti and -4 after 30 cGy 48Ti. OiP: The control group DI was 32. The DI was 29 after 5 cGy 16O, -4 after 30 cGy 16O, -8 after 5 cGy 48Ti and -3 after 30 cGy 48Ti.
Parihar et al., 2016 | In vivo. Male Thy1-EGFP transgenic mice were irradiated with charged particles (16O and 48Ti) at 600 MeV/amu (0.05 to 0.25 Gy/min). NOR, OiP, TO and FE tests were done to assess learning and memory. Wistar rats were used in the ATSET test. | Impairment in cognitive ability was observed at both 5 and 30 cGy. The impairment was typically greater in 48Ti than 16O. The DI was between 20 and 40 for all controls and was reduced to less than 0 after many of the different radiation treatments.
Parihar et al., 2018 | In vivo. Male C57BL/6J mice were irradiated with 4He particles (400 MeV/n) at 5 cGy/min. Learning and memory were assessed using OiP, TO and FE. | Cognitive tests showed impaired learning and memory at both 5 and 30 cGy (except FE which was only tested at 5 cGy). For example, control mice spent 2-fold more time exploring novel objects than familiar objects, while irradiated rats did not spend significantly different time exploring novel objects. Impairment at 30 cGy was not significantly different than at 5 cGy.
Impey et al., 2016 | In vivo. Male C57BL/6J mice were irradiated with 600 MeV 56Fe ions at 0.1, 0.2 or 0.4 Gy and various dose rates from 0.25 to 0.36 Gy/min. NOR and a water maze were used to determine learning and memory ability. | Transiently, mice with 0.1 and 0.4 Gy spent more time exploring the familiar object and less exploring the novel object. No differences were observed in the water maze test.
Jewell et al., 2018 | In vivo. Male Wistar rats were irradiated with 56Fe particles (600 MeV/n) at 1 and 3 cGy (2 cGy/min), or 5, 10 and 15 cGy (5 cGy/min). ATSET was performed to assess various cognitive processes. | At every dose, the number of attempts for CD was significantly increased, with a maximum of 2-fold. Various doses were also able to significantly increase the number of attempts for SD, CD reversal and intra-dimensional shifting (IDS). Significant increases in time to complete the test were sparse. However, doses of 3 cGy and above showed nonsignificant increases in latency in almost all tests.
Krukowski et al., 2018b | In vivo. C57BL/6J wild type mice were exposed to alpha particles at 0, 15, 50 or 100 cGy (16.37 cGy/min). NOR was used as an assay for behavioral analysis at 90 days post-irradiation. | After 50 cGy exposure, animals spent similar time exploring the familiar and novel object, indicating memory impairment.
Krukowski et al., 2018a | In vivo. Male and female C57BL/6J wild type mice were exposed to 0, 15 or 50 cGy of GCR simulator (2.54 cGy/min). NOR assay was used to study recognition memory. A three-chamber social approach task determined social behavior and social memory. | NOR: Male mice demonstrated memory impairment when exposed to 15 or 50 cGy. Three-chamber social approach task: Male mice exposed to 50 cGy showed impairments in social memory compared to the 15 cGy group.
Kiffer et al., 2019a | In vivo. Female C57BL/6 mice were irradiated with 16O particles (600 MeV/n) at 0.1 or 0.25 Gy (18 to 33 cGy/min). A Y-maze was performed to measure spatial memory and NOR was performed to measure non-spatial declarative memory. | Y-maze: No changes were observed in irradiated mice. NOR: The DR was 22 for the control, -2 for 0.1 Gy and -5 for 0.25 Gy. Both changes were significant.
Manda et al., 2007a | In vivo. Male Swiss albino mice were irradiated with 6 Gy 60Co gamma rays. Hebb-Williams maze was used to measure learning ability and spatial working memory continuously for 30 days after radiation exposure. | Irradiated mice took approximately 8 times longer to reach their goals and their learning ability declined after radiation exposure compared to controls and mice pre-treated with melatonin.
Rabin et al., 2012 | In vivo. Male Fischer 344 rats were irradiated with various doses (50 to 100 cGy/min) of 56Fe particles (1000 MeV/n). Operant responding was used to test cognitive function. Rats were trained to press a lever to receive food at various reinforcement schedules. | Doses of 25, 50, 150 and 200 cGy influenced cognitive function. However, there was no significant trend related to dose.
Rabin et al., 2014 | In vivo. Male Sprague-Dawley rats were irradiated with various types of ionizing radiation (5 to 100 cGy/min so the time did not exceed 3 to 4 min). LET ranged from 0.22 (protons) to 181 (56Fe) keV/µM. The dose ranged from 0.1 to 200 cGy. The radiation types used were 16O (600 and 1000 MeV/n), 12C (290 MeV/n), 28Si (380, 600 and 1000 MeV/n), 48Ti (1100 MeV/n), 56Fe (600 MeV/n) and protons (1000 MeV/n). NOR was performed to assess learning and memory. | In most particles studied, a lower or equal dose to that of younger rats was needed to disrupt NOR and cognitive performance in older rat subjects. Recognition memory performance was disrupted by a dose 10% - 50% less in older rats than younger rats. Older rats irradiated with 380 MeV/n 28Si particles showed a recognition memory disruption at a lower dose (0.005 Gy in older rats compared to 0.1 Gy in younger rats). Whereas higher dose was necessary to disrupt recognition memory in older rats exposed to 1000 MeV/n 28Si particles compared to the younger rats (0.5 Gy in older rats compared to 0.25 Gy in younger rats). Following 28Si radiation, memory was impaired at every dose from 0.1 to 2 Gy.
Rabin et al., 2015 | In vivo. Male Sprague-Dawley rats were irradiated with 56Fe particles (600 MeV/n, 12 keV/µm) at 25 cGy (25 cGy/min) or 16O particles (600 MeV/n, 189 keV/µm) at 5 cGy (5 cGy/min). NOR was performed to determine recognition learning and memory. | 56Fe and 16O both resulted in an equal time spent with the novel object during the memory NOR test. The NOR test did not show significant changes in learning ability.
Time Concordance
Reference | Experiment Description | Result
Hall et al., 2004 | In vivo. A Swedish cohort study that analyzed military tests of learning ability, logical reasoning and spatial recognition of 2211 men 17- 18 years after β-ray, 6Ra gamma ray or X-ray radiation for cutaneous hemangioma before the age of 18 months from 1930-1959. | Irradiation at 18 months old or less resulted in significantly reduced concept discrimination and general instruction as well as technical comprehension test scores at 18 and 19 years of age.
Hodges et al., 1998 | In vivo. Male Sprague-Dawley Rats were irradiated with X-rays at 0, 20 Gy or 25 Gy at 1.4 Gy/min. Rats were tested from 26 weeks to 44 weeks after irradiation using the T maze and water maze to assess working memory and brain damage induced by radiation. | At 29 weeks post irradiation, no learning impairments were observed in the irradiated groups during the T-maze forced alteration task. At 35 weeks post irradiation, the mean percentage of correct responses changed from 80% to 65% in both groups during the T-maze testing. At 44 weeks after irradiation, rats exposed to 25 Gy showed working memory deficits assessed by the water maze test.
Bellone et al., 2015 | In vivo. Male B6C3F1/J mice were irradiated with 150 MeV protons at 0.5 Gy (1.5-2.5 Gy/min). A water maze was used to assess learning and memory 3 and 6 months post-irradiation. | No changes were observed in either test after 3 months. After 6 months, mice took a 1.6-fold longer distance to reach the platform.
Britten et al., 2012 | In vivo. Wistar rats were irradiated with 125 kVp X-rays or 1 GeV/u 56Fe ions to study the effect of low dose exposure in the spatial learning ability of rats. Rats were tested for 3 days 3 months after irradiation using the Barnes maze. | 3 months after exposure to 13 Gy of X-rays, rats demonstrated increased escape latency. Rats exposed to 8 and 10 Gy of X-rays experienced similar escape latency as the 0 Gy group over 3 days. Rats exposed to 56Fe ion irradiation demonstrated increased relative escape latency throughout the 3-day testing periods at all doses (0.2, 0.4 and 0.6 Gy).
Acharya et al., 2016 | In vivo. C57Bl/6J mice were irradiated with 9 Gy of X-rays and NOR, OiP and FC were measured 5 and 6 weeks post-irradiation. The discrimination index (DI) was calculated from exploration times in familiar and novel locations. Percent of time spent freezing was used to determine FC. | 5 to 6 weeks after irradiation, the DI for NOR and OiP were significantly reduced, and mice spent significantly less time frozen.
Forbes et al., 2014 | In vivo. Male FxBN rats were irradiated with X-rays at 40 Gy from 2 fractions of 5 Gy per week over 4 weeks (each fraction at 1.25 Gy/min). Learning and memory were assessed using NOR and NOL at 3 and 18 months post-irradiation. | Irradiation significantly reduced the DR of 3-month-old rats during NOR, from 0.5 to 0.2, 3 months after irradiation. No changes in NOL were observed, and no changes at other ages and timepoints were observed.
Parihar et al., 2015 | In vivo. Male Thy1-EGFP transgenic mice were irradiated with charged particles (16O and 48Ti) at 600 MeV/amu (0.5 to 1.0 Gy/min). NOR and OiP tests were done to assess learning and memory 6 weeks after irradiation. | After 6 weeks, impairment in cognitive ability was observed. The impairment was greater in 48Ti than 16O and greater in 30 cGy than 5 cGy.
Parihar et al., 2016 | In vivo. Male Thy1-EGFP transgenic mice were irradiated with charged particles (16O and 48Ti) at 600 MeV/amu (0.05 to 0.25 Gy/min). NOR, OiP, TO and FE tests were done to assess learning and memory after 12 and 24 weeks. Wistar rats were used in the ATSET test. | Cognitive ability was lower after 24 weeks than 12 weeks in mice, but radiation was able to reduce the DI in tests at both time points.
Parihar et al., 2018 | In vivo. Male C57BL/6 J mice were irradiated with 4He particles (400 MeV/n) at 5 cGy/min. Learning and memory were assessed using OiP and TO 6, 15 and 52 weeks after irradiation. FE was assessed 1 year after irradiation. Water maze was performed 1 year following radiation. | Learning and memory were significantly attenuated at all time points tested using all tests.
Impey et al., 2016 | In vivo. Male C57BL/6J mice were irradiated with 600 MeV 56Fe at 0.1, 0.2 and 0.4 Gy and various dose rates from 0.25 to 0.36 Gy/min. NOR and a water maze were used to determine learning and memory ability 2 and 20 weeks post-irradiation. | Some mice at 2 weeks spent more time exploring the familiar object and less exploring the novel object. No differences were observed after 20 weeks in NOR or in the water maze test after either time point.
Krukowski et al., 2018b | In vivo. C57BL/6J wild type mice were exposed to alpha particles at 0, 15, 50 or 100 cGy (16.37 cGy/min). NOR was used as an assay for behavioral analysis at 90 days post-irradiation. | At late time points (90 + days post alpha exposure) mice exposed to either 15 or 50 cGy of alpha particles exhibited deficits in recognition memory as they were unable to distinguish the novel and familiar objects.
Krukowski et al., 2018a | In vivo. Male and female C57BL/6J wild type mice were exposed to 0, 15 or 50 cGy of GCR simulator (2.54 cGy/min). NOR assay was used to study recognition memory. A three-chamber social approach task determined social behavior and social memory. | At 45 days post-exposure, male mice exposed to 50 cGy of GCR showed significant impairments in social memory in the three-chamber social approach task compared to the 15 cGy group. NOR test revealed that radiation-induced recognition memory impairments in male cohorts only at 15 and 50 cGy.
Kiffer et al., 2019a | In vivo. Female C57BL/6 mice were irradiated with 16O particles (600 MeV/n) at 0.1 or 0.25 Gy (18 to 33 cGy/min). A Y-maze was performed to measure spatial memory and NOR was performed to measure non-spatial declarative memory. | After 270 days, NOR showed impaired memory. Irradiated mice at 0.1 and 0.25 Gy spent significantly more time exploring the novel object in the Y-maze, indicating no radiation-induced memory impairment.
Lonart et al., 2012 | In vivo. Male Wistar rats were irradiated with 56Fe particles. ATSET test was used to assess simple and compound discrimination, reversal learning and set-shifting among others. | 8 of 11 unirradiated rats completed all the paradigms, while only 2 of 11 irradiated rats (0.2 Gy) completed all the paradigms 90 days post-irradiation. Irradiated rats required more trial attempts to complete the simple discrimination stage compared to unirradiated rats 90 days post-irradiation.
Manda et al., 2007a | In vivo. Male Swiss albino mice were irradiated with 6 Gy 60Co gamma rays. Hebb-Williams maze was used to measure learning ability and spatial working memory continuously for 30 days after radiation exposure. | Time needed to reach the goal increased by 1.7-fold by day 30 after radiation, while in sham-irradiated control mice it decreased 0.2-fold in this time.
Rabin et al., 2012 | In vivo. Male Fischer 344 rats were irradiated with various doses (50 to 100 cGy/min) of 56Fe particles (1000 MeV/n). Operant responding was used to test cognitive function. Rats were trained to press a lever to receive food at various reinforcement schedules. | Tests done 2, 4, 5, 6, 7, 8, 10 and 15 months after irradiation showed decreased cognitive function compared to controls. However, no consistent changes across time points were shown.
Rabin et al., 2014 | In vivo. Male Sprague-Dawley rats were irradiated with various types of ionizing radiation (5 to 100 cGy/min so the time did not exceed 3 to 4 min). LET ranged from 0.22 (protons) to 181 (56Fe) keV/µM. The dose ranged from 0.1 to 200 cGy. The radiation types used were 16O (600 and 1000 MeV/n), 12C (290 MeV/n), 28Si (380, 600 and 1000 MeV/n), 48Ti (1100 MeV/n), 56Fe (600 MeV/n) and protons (1000 MeV/n). NOR was performed to assess learning and memory at various times. | 16O impaired NOR performance after 2 and 4 months, but not after 10 and 12 months. 12C showed impaired NOR performance after 11 months but not 1 month. 28Si radiation showed significantly impaired NOR performance at a few doses after 4, 5, 9, 10 and 13 months, with the lowest performance occurring at 9 months. 48Ti showed impairment at 7 and 17 months. 56Fe showed impairment at 3 and 12 months. Protons showed impairment at 4 and 13 months.
Rabin et al., 2015 | In vivo. Male Sprague-Dawley rats were irradiated with 56Fe particles (600 MeV/n, 12 keV/µm) at 25 cGy (25 cGy/min) or 16O particles (600 MeV/n, 189 keV/µm) at 5 cGy (5 cGy/min). NOR was performed within 48 h to determine recognition learning and memory. | 56Fe and 16O both resulted in a 0.8-fold decrease in memory ability about 18 h after radiation. The NOR test did not show significant changes in learning ability measured about 48 h after radiation.

Feedback loops:
TNF is a key cytokine that can initiate and promote inflammation through the activation of the NFκB pathway in glia cells. In uncontrolled conditions, TNF can lead to the development of neurodegenerative diseases as it can increase the production of pro-inflammatory cytokines and can also lead to elevated levels of iNOS, COX-2, and NOX subunits. These can then activate NADPH oxidases to produce ROS, which can activate the NFκB pathway to amplify the overall TNF/ROS/NFκB responses to promote neuroinflammation. This process ultimately results in a feed-forward loop of chronic neurodegeneration and consequently, impaired learning and memory (Fischer and Maier, 2015).

Taxonomic applicability:
Evidence for this relationship comes from human, rat, and mouse models, with a large amount of evidence in mice and rats. There is in vivo evidence in both male and female animals, with a lot of evidence in males. This relationship has been shown in adult animals in many studies.

References:
Acharya, M. M. et al. (2016), "Elimination of microglia improves cognitive function following cranial irradiation", Scientific Reports, Vol. 6/1, Nature Publishing Group, Berlin, https://doi.org/10.1038/srep31545.
Azizova, T. V et al. (2020), "Occupational exposure to chronic ionizing radiation increases risk of Parkinson’s disease incidence in Russian Mayak workers", International Journal of Epidemiology, Vol. 49/2, Oxford University Press, Oxford, https://doi.org/10.1093/ije/dyz230.
Belarbi, K. et al. (2013), "CCR2 deficiency prevents neuronal dysfunction and cognitive impairments induced by cranial irradiation", Cancer Research, Vol. 73/3, American Association for Cancer Research, California, https://doi.org/10.1158/0008-5472.CAN-12-2989.https://doi.org/10.1158/0008-5472.CAN-12-2989
Bellone, J. A. et al. (2015), "A single low dose of proton radiation induces long-term behavioral and electrophysiological changes in mice", Radiation Research, Vol. 184/2, BioOne, Washington, https://doi.org/10.1667/RR13903.1.
Britten, R. A. et al. (2012), "Low (20 cGy) doses of 1 GeV/u 56Fe-particle radiation lead to a persistent reduction in the spatial learning ability of rats", Radiation Research, Vol. 177/2, BioOne, Washington, https://doi.org/10.1667/RR2637.1.
Britten, R. A. et al. (2018), "Impaired Attentional Set-Shifting Performance after Exposure to 5 cGy of 600 MeV/n 28 Si Particles", Radiation Research, Vol. 189/3, BioOne, Washington, https://doi.org/10.1667/RR14627.1.
Cekanaviciute, E., S. Rosi and S. V. Costes. (2018), "Central nervous system responses to simulated galactic cosmic rays", International Journal of Molecular Sciences, Multidisciplinary Digital Publishing Institute (MDPI) AG, Basel, https://doi.org/10.3390/ijms19113669.
Collett, G. et al. (2020), "The psychological consequences of (perceived) ionizing radiation exposure: a review on its role in radiation-induced cognitive dysfunction", International journal of radiation biology, Vol. 96/9, Taylor & Francis Group, London, https://doi.org/10.1080/09553002.2020.1793017.
Cucinotta, F. A. et al. (2014), "Space radiation risks to the central nervous system", Life Sciences in Space Research, Vol. 2, Elsevier Ltd, Amsterdam, https://doi.org/10.1016/j.lssr.2014.06.003.
Desai, R. I. et al. (2022), "Impact of spaceflight stressors on behavior and cognition: A molecular, neurochemical, and neurobiological perspective", Neuroscience & Biobehavioral Reviews, Vol. 138, Elsevier, Amsterdam, https://doi.org/10.1016/j.neubiorev.2022.104676.
Fischer, R. and O. Maier. (2015), "Interrelation of Oxidative Stress and Inflammation in Neurodegenerative Disease: Role of TNF", Oxidative Medicine and Cellular Longevity, Vol. 2015, Hindawi, London, https://doi.org/10.1155/2015/610813.
Forbes, M. E. et al. (2014), "Early-delayed, radiation-induced cognitive deficits in adult rats are heterogeneous and age-dependent", Radiation Research, Vol. 182/1, BioOne, Washington, https://doi.org/10.1667/RR13662.1.
Gan, H. et al. (2019), "Fluoxetine reverses brain radiation and temozolomide-induced anxiety and spatial learning and memory defect in mice", J Neurophysiol, Vol. 121, American Physiology Society, Rockville, https://doi.org/10.1152/jn.00581.2018.-Ra.
Greene-Schloesser, D. et al. (2012), "Radiation-induced brain injury: A review", Frontiers in Oncology, Vol. 2, Frontiers, Lausanne, https://doi.org/10.3389/fonc.2012.00073.
Hall, P. et al. (2004), "Effect of low doses of ionising radiation in infancy on cognitive function in adulthood: Swedish population based cohort study", British Medical Journal, Vol. 328/7430, British Medical Journal Publishing Group, London, https://doi.org/10.1136/bmj.328.7430.19.
Heisler, J. M. et al. (2015), "The Attentional Set Shifting Task: A Measure of Cognitive Flexibility in Mice", Journal of Visualized Experiments, 96, JoVe, Cambridge, https://doi.org/10.3791/51944.
Hladik, D. and S. Tapio. (2016), "Effects of ionizing radiation on the mammalian brain", Mutation Research - Reviews in Mutation Research, Vol. 770, Elsevier B.V., Amsterdam, https://doi.org/10.1016/j.mrrev.2016.08.003.
Hodges, H. et al. (1998), "Late behavioural and neuropathological effects of local brain irradiation in the rat", Behavioural Brain Research, Vol. 91/1–2, Elsevier, Amsterdam, https://doi.org/10.1016/S0166-4328(97)00108-3.
Impey, S. et al. (2016), "Short- and long-term effects of 56Fe irradiation on cognition and hippocampal DNA methylation and gene expression", BMC Genomics, Vol. 17/1, Springer Nature, Berlin, https://doi.org/10.1186/s12864-016-3110-7.
Jandial, R. et al. (2018), "Space–brain: The negative effects of space exposure on the central nervous system", Surgical Neurology International, Vol. 9/1, MedKnow Publications, Mumbai, https://doi.org/10.4103/sni.sni_250_17.
Jewell, J. S. et al. (2018), "Exposure to ≤15 cgy of 600 mev/n 56 fe particles impairs rule acquisition but not long-term memory in the attentional set-shifting assay", Radiation Research, Vol. 190/6, BioOne, Washington, https://doi.org/10.1667/RR15085.1.
Katsura, M. et al. (2021), "Recognizing Radiation-induced Changes in the Central Nervous System: Where to Look and What to Look For", RadioGraphics, Vol. 41/1, https://doi.org/10.1148/rg.2021200064.
Kiffer, F. et al. (2019a), "Late Effects of 16O-Particle Radiation on Female Social and Cognitive Behavior and Hippocampal Physiology", Radiation Research, Vol. 191/3, BioOne, Washington, https://doi.org/10.1667/RR15092.1.
Kiffer, F., M. Boerma and A. Allen. (2019b), "Behavioral effects of space radiation: A comprehensive review of animal studies", Life Sciences in Space Research, Vol. 21, Elsevier, Amsterdam, https://doi.org/10.1016/j.lssr.2019.02.004.
Krukowski, K. et al. (2018b), "Temporary microglia-depletion after cosmic radiation modifies phagocytic activity and prevents cognitive deficits", Scientific Reports, Vol. 8/1, Nature Publishing Group, Berlin, https://doi.org/10.1038/s41598-018-26039-7.
Krukowski, K. et al. (2018a), "Female mice are protected from space radiation-induced maladaptive responses", Brain, Behavior, and Immunity, Vol. 74, Academic Press Inc., Cambridge, https://doi.org/10.1016/j.bbi.2018.08.008.
Lalkovičová, M. (2022), "Neuroprotective agents effective against radiation damage of central nervous system", Neural Regeneration Research, Vol. 17/9, https://doi.org/10.4103/1673-5374.335137.
Lindsay, J. (2002), "Risk Factors for Alzheimer’s Disease: A Prospective Analysis from the Canadian Study of Health and Aging", American Journal of Epidemiology, Vol. 156/5, https://doi.org/10.1093/aje/kwf074.
Lodish, H. et al. (2000), "Overview of Neuron Structure and Function", W. H. Freeman, https://www.ncbi.nlm.nih.gov/books/NBK21535/ (accessed October 27, 2021).
Lonart, G. et al. (2012), "Executive function in rats is impaired by low (20 cGy) doses of 1 GeV/u 56Fe particles", Radiation Research, Vol. 178/4, BioOne, Washington, https://doi.org/10.1667/RR2862.1.
Lopes, J. et al. (2022), "Risk of Developing Non-Cancerous Central Nervous System Diseases Due to Ionizing Radiation Exposure during Adulthood: Systematic Review and Meta-Analyses", Brain Sciences, Vol. 12/8, Multi-Disciplinary Digital Publishing Institute (MDPI), Basel, https://doi.org/10.3390/brainsci12080984.
Manda, K. et al. (2007a), "Melatonin attenuates radiation-induced learning deficit and brain oxidative stress in mice", Acta Neurobiologiae Experimentalis, Vol. 67/1.
Manda, K. et al. (2007b), "Radiation-induced cognitive dysfunction and cerebellar oxidative stress in mice: Protective effect of α-lipoic acid", Behavioural Brain Research, Vol. 177/1, Elsevier, Amsterdam, https://doi.org/10.1016/j.bbr.2006.11.013.
Mhatre, S. D. et al. (2022), "Neuro-consequences of the spaceflight environment", Neuroscience & Biobehavioral Reviews, Vol. 132, Elsevier, Amsterdam, https://doi.org/10.1016/j.neubiorev.2021.09.055.
Miry, O. et al. (2021), "Life-long brain compensatory responses to galactic cosmic radiation exposure", Scientific Reports 2021 11:1, Vol. 11/1, Nature Publishing Group, https://doi.org/10.1038/s41598-021-83447-y.
Mousa, A. and M. Bakhiet. (2013), "Role of Cytokine Signaling during Nervous System Development", International Journal of Molecular Sciences, Vol. 14/7, Multidisciplinary digital Publishing Institute (MDPI), Basel, https://doi.org/10.3390/ijms140713931.
National Council on Radiation Protection and Measures (NCRP). (2016). Commentary No. 25 – Potential for central nervous system effects from radiation exposure during space activities phase I: Overview.
Parihar, V. K. et al. (2016), "Cosmic radiation exposure and persistent cognitive dysfunction", Scientific Reports, Vol. 6/1, Nature Publishing Group, Berlin, https://doi.org/10.1038/srep34774.
Parihar, V. K. et al. (2015), "What happens to your brain on the way to Mars", Science Advances, Vol. 1/4, American Association for the Advancement of Science, Washington, https://doi.org/10.1126/sciadv.1400256.
Parihar, V. K. et al. (2018), "Persistent nature of alterations in cognition and neuronal circuit excitability after exposure to simulated cosmic radiation in mice", Experimental Neurology, Vol. 305, Academic Press Inc., Cambridge, https://doi.org/10.1016/j.expneurol.2018.03.009.
Pariset, E. et al. (2021), "Ionizing radiation-induced risks to the central nervous system and countermeasures in cellular and rodent models", International Journal of Radiation Biology, Vol. 97/sup1, Taylor & Francis Group, London, https://doi.org/10.1080/09553002.2020.1820598.
Pasqual, E. et al. (2021), "Cognitive effects of low dose of ionizing radiation – Lessons learned and research gaps from epidemiological and biological studies", Environment International, Vol. 147, Elsevier, Amsterdam, https://doi.org/10.1016/j.envint.2020.106295.
Prieto, G. A. and C. W. Cotman. (2017), "Cytokines and cytokine networks target neurons to modulate long-term potentiation", Cytokine & Growth Factor Reviews, Vol. 34, Elsevier, Amsterdam, https://doi.org/10.1016/j.cytogfr.2017.03.005.
Rabin, B. M. et al. (2012), "Interaction between age of irradiation and age of testing in the disruption of operant performance using a ground-based model for exposure to cosmic rays", Age, Vol. 34/1, Springer Nature, Berlin, https://doi.org/10.1007/s11357-011-9226-4.
Rabin, B. M. et al. (2015), "Acute effects of exposure to 56Fe and 16O particles on learning and memory", Radiation Research, Vol. 184/2, BioOne, Washington, https://doi.org/10.1667/RR13935.1.
Rabin, B. M., B. Shukitt-Hale and K. L. Carrihill-Knoll. (2014), "Effects of Age on the Disruption of Cognitive Performance by Exposure to Space Radiation", Journal of Behavioral and Brain Science, Vol. 04/07, Scientific Research Publishing, Inc, Wuhan, https://doi.org/10.4236/jbbs.2014.47031.
Turnquist, C., B. T. Harris and C. C. Harris. (2020), "Radiation-induced brain injury: current concepts and therapeutic strategies targeting neuroinflammation", Neuro-Oncology Advances, Vol. 2/1, Oxford University Press, Oxford, https://doi.org/10.1093/noajnl/vdaa057.